MNXR137728: probable phenazine-specific methyltransferase

Reaction: 5-methylphenazine-1-carboxylic acid betaine (MNXM10332) + S-adenosyl-L-homocysteine (MNXM1102167) = S-adenosyl-L-methionine (MNXM1363767) + phenazine-1-carboxylate (MNXM9013)
Not balanced or not checked.
Compounds:
- 5-methylphenazine-1-carboxylic acid betaine (MNXM10332; seedM:cpd17053)
- S-adenosyl-L-homocysteine (MNXM1102167; chebi:57856), C14H20N6O5S, charge 0, SMILES NC1=NC=NC2=C1N=CN2[C@@H]1O[C@H](CSCC[C@H]([NH3+])C(=O)[O-])[C@@H](O)[C@H]1O
- S-adenosyl-L-methionine (MNXM1363767; chebi:59789), C15H23N6O5S, charge 1, SMILES C[S+](CC[C@H]([NH3+])C(=O)[O-])C[C@H]1O[C@@H](N2C=NC3=C2N=CN=C3N)[C@H](O)[C@@H]1O
- phenazine-1-carboxylate (MNXM9013; chebi:62248), C13H7N2O2, charge -1, SMILES O=C([O-])C1=C2N=C3C=CC=CC3=NC2=CC=C1

The same reaction in each source database:
- ModelSEED rxn13798 (probable phenazine-specific methyltransferase; 5MPCAs): S-Adenosyl-L-methionine + H+ + phenazine-1-carboxylic acid = S-Adenosyl-homocysteine + 5-methylphenazine-1-carboxylic acid betaine
